Cefoperazone Action Pathway (SMP0175253, PW176944)

Organism: Escherichia coli
Category: Metabolite Pathway / Drug Action

Description
Cefoperazone is a broad-spectrum cephalosporin antibiotic used for the treatment of bacterial infections in various locations, including the respiratory tract, abdomen, skin, and female genital tracts. Cefoperazone exhibits a bactericidal mode of action. It works by binding to and inhibiting bacterial penicillin-binding proteins (PBPs). Upon binding to PBPs, ertapenem inhibits bacterial cell wall synthesis by interfering with the lengthening and strengthening of the peptidoglycan portion of the cell wall, thereby inhibiting cell wall synthesis.

Proteins
Penicillin-binding protein 1A (mrcA, P02918)

Compounds and other labels in the diagram
Cefoperazone; D-Alanine; D-Aspartic acid; Penicillin; Peptide

References
PMID 29126136, PMID 32119447, PMID 3882429, PMID 9278503, PMID 16738553